Caption: Schematic representation of the sphingomyelin signaling pathway. SPT: serine palmitoyl transferase; 3-KR: 3-ketosphinganine reductase; CS: ceramide synthase; DD: dihydroceramide desaturase; S1PP: sphingosine-1-phosphae phosphatase; SMS: sphingomyelin synthase; SMase: sphingomyelinase.
Paper: Impact of Acute Pancreatic Injury on Sphingolipid Metabolism in the Salivary Glands. Małgorzata Żendzian-Piotrowska, et al. Biomed Res Int. 2020;2020:6403482. PMC7426771, F1
Pathway figure: Sphingomyelin signaling pathway
